Pathway figure: The pathways that promote longevity and resistance to oxidative stress vs
Paper: The Role of Signaling Pathways of Inflammation and Oxidative Stress in Development of Senescence and Aging Phenotypes in Cardiovascular Disease. John Papaconstantinou. Cells. 2019 Nov;8(11):1383. PMC6912541, F6

Caption: The pathways that promote longevity and resistance to oxidative stress vs. aging and sensitivity to oxidative stress. (1) Thioredoxin reductase plays a major role in balancing the overall cellular oxidation-reduction homeostasis; (3) Reduced Thx binds to the amino terminal of ASK1 to form the inhibited ASK1-signalosome; (4) the inASK1-signalosome attenuates the stress response pathway; (5,6) the stress response genes are attenuated; (7) the longevity response genes re activated; (8) Oxidized Thx is reduced by Thx reductase; (9) The actASK1-signalosome activates the stress response signaling pathway which; (10, 11, 12) activates stress response genes and attenuates longevity assurance genes; (13) the targets of the attenuated stress response pathway favor longevity and resistance to oxidative stress; (13) the act Signalosome promotes aging and sensitivity to oxidative stress and cardiovascular syndromes.
